Organism: Homo sapiens
Source: PhosphoSitePlus regulatory sites

Modified sites with a known effect (3):
- K60 sumoylation: RLLLAFQkKEHEKEV | function: protein degradation | process: cell growth, inhibited | note: inhibits ubiquitination | PMID 29467492
- K153 sumoylation: KAQILVAkPELKDPI | function: protein degradation | process: cell growth, inhibited | note: inhibits ubiquitination | PMID 29467492
- K410 sumoylation: TMPTDTSkSEKLASR | function: protein degradation | process: cell growth, inhibited | note: inhibits ubiquitination | PMID 29467492

Protein: CBX2 (chromobox 2)
Protein type: Transcription regulation
UniProt: Q14781
